MNXR183577: reaction in the MetaNetX namespace

Reaction: (2S)-liquiritigenin (MNXM1370925) + Reduced flavin (MNXM728242) + O2 (MNXM735438) = (2S)-6,7,4'-trihydroxyflavanone (MNXM5563) + Flavin (MNXM729101) + H2O (WATER)
Not balanced or not checked.
Compounds:
- (2S)-liquiritigenin (MNXM1370925; chebi:28777), C15H12O4, charge 0, SMILES O=C1C[C@@H](C2=CC=C(O)C=C2)OC2=C1C=CC(O)=C2
- Reduced flavin (MNXM728242; seedM:cpd21035), C12H11N4O2*, charge 0, SMILES [*]N1C2=CC(C)=C(C)C=C2NC2C(=O)NC(=O)N=C21
- O2 (MNXM735438; chebi:15379), O2, charge 0, SMILES O=O
- (2S)-6,7,4'-trihydroxyflavanone (MNXM5563; metacycM:CPD-6996), C15H12O5, charge 0, SMILES O=C1C[C@@H](C2=CC=C(O)C=C2)OC2=CC(O)=C(O)C=C12
- Flavin (MNXM729101; seedM:cpd11630), C12H9N4O2*, charge 0, SMILES [*]N1C2=CC(C)=C(C)C=C2N=C2C(=O)NC(=O)N=C21
- H2O (WATER; mnx:WATER), H2O, charge 0, SMILES [H]O[H]

The same reaction in each source database:
- ModelSEED rxn40621: O2 + Liquiritigenin + Reduced flavin = H2O + H+ + Flavin + 6,7,4'-Trihydroxyflavanone
